Pathway: UMP biosynthesis via salvage pathway
Organism: Bacillus cereus (strain AH187)

Class: Pyrimidine metabolism

Sub-pathway: UMP from uracil
Step 1 of 1: Uracil phosphoribosyltransferase, gene upp (BCAH187_A5493), UniProt B7HY75, EC 2.4.2.9
  UMP + diphosphate = 5-phospho-alpha-D-ribose 1-diphosphate + uracil [RHEA:13017]
  Cofactors: Mg(2+)
  Regulation: Allosterically activated by GTP.
  Evidence for the pathway: by sequence model

Sub-pathway: UMP from uridine
Step 1 of 1: Uridine kinase, gene udk (BCAH187_A4513), UniProt B7HQD8, EC 2.7.1.48
  uridine + ATP = UMP + ADP + H(+) [RHEA:16825]
  cytidine + ATP = CMP + ADP + H(+) [RHEA:24674]
  Location: Cytoplasm
  Evidence for the pathway: by sequence model
